Organism: Homo sapiens
Source: PhosphoSitePlus regulatory sites

Modified sites with a known effect (4):
- T118 phosphorylation: KLFDDDEtGKISFKN | domain EF-hand_7 | function: intracellular localization | note: localization to the centrosome, capacity to form linear structures | PMID 23844208
- T138 phosphorylation: KELGENLtDEELQEM | domain EF-hand_7 | function: molecular association, regulation | protein binding: XPC (disrupted) | PMID 24918055
- S158 phosphorylation: RDGDGEVsEQEFLRI | domain EF-hand_7 | function: molecular association, regulation | protein binding: XPC (disrupted) | PMID 24918055
- S170 phosphorylation: LRIMKKTsLY_____ | function: molecular association, regulation; protein stabilization; protein conformation | process: cell cycle regulation; cell growth, altered | protein binding: XPC (disrupted) | note: centrosome amplification | PMID 11279195; 21731694; 31202846

Protein: CETN2 (centrin 2)
Protein type: Calcium-binding; Cell cycle regulation; DNA repair, damage
UniProt: P41208
